MEOX2 (mesenchyme homeobox 2)
Homo sapiens, OmniPath curated transcription factor targets

Targets, with the resources that list them (2):
- CDKN2A (cyclin dependent kinase inhibitor 2A): CollecTRI, DoRothEA, ExTRI, HTRI, HTRIdb; PMID 19340300, 22206000
- CDKN1A (cyclin dependent kinase inhibitor 1A): CollecTRI, DoRothEA, ExTRI, GOA, HTRI, HTRIdb; PMID 12842453, 17074759, 19383287, 22206000
